Organism: Azotobacter vinelandii (strain DJ / ATCC BAA-1303)

Sub-pathway: pyruvate from D-glyceraldehyde 3-phosphate
Step 2 of 5: Phosphoglycerate kinase, gene pgk (Avin_05590), UniProt C1DKE9, EC 2.7.2.3
  (2R)-3-phosphoglycerate + ATP = (2R)-3-phospho-glyceroyl phosphate + ADP [RHEA:14801]
  Location: Cytoplasm
  Evidence for the pathway: by sequence model

Pathway: glycolysis (carbohydrate degradation) in Azotobacter vinelandii (strain DJ / ATCC BAA-1303).
